Spna2: innate immunity interactions
Curated in InnateDB. Organism: Mus musculus.

- Eed interacts with Spna2 (physical association). coimmunoprecipitation, stem cell, embryo, PMID 24457600; affinity chromatography technology, PMID 24457600